MNXR206270: reaction in the MetaNetX namespace

Reaction: 1-Docosapentenoylglycerophosphocholine (Delta 7, 10, 13, 16, 19), Sn1-Lpc (22:5)-W3 [side 1] = 1-Docosapentenoylglycerophosphocholine (Delta 7, 10, 13, 16, 19), Sn1-Lpc (22:5)-W3 [side 2]
Mass and charge balanced. Transport between compartments.
Compounds:
- 1-Docosapentenoylglycerophosphocholine (Delta 7, 10, 13, 16, 19), Sn1-Lpc (22:5)-W3 (MNXM1560712; vmhM:pcholn225_hs), C30H53NO7P, charge 1, SMILES CCC=CCC=CCC=CCC=CCC=CCCCCCC(=O)OCC(O)COP(=O)(O)OCC[N+](C)(C)C

The same reaction in each source database:
- VMH PCHOLN225_HSt1e: 1-Docosapentenoylglycerophosphocholine (Delta 7, 10, 13, 16, 19), Sn1-Lpc (22:5)-W3 [extracellular] => 1-Docosapentenoylglycerophosphocholine (Delta 7, 10, 13, 16, 19), Sn1-Lpc (22:5)-W3 [cytosol]
